Category: Fetal retina
Organism: Homo sapiens
Source: UniProt tissue, tissue

Members (3):
- ADGRG4, SORCS1, TMEM126A